serA
Escherichia coli K-12 MG1655, RegulonDB 14.5

Location: 3057178-3058410, reverse strand
Promoter sequences: the transcription start is the capital letter

Genes in order:
1. serA (b2913): phosphoglycerate dehydrogenase

Transcription units:
- serA, from promoter serAp2 (sigma70), start -139 from serA, sequence gtgtcacgcttttaccaggcaattgtcgattgctctaaataaatcctctaaaccagcataTtcatccaagaattacctttg; activated by CRP-cyclic-AMP; repressed by Lrp-L-leucine. Weak evidence, PMID 3017965, 2165479, 12123449.
- serA, from promoter serAp1 (sigma70), start -46 from serA, sequence tcaacatcgcgacgcaaacgttcatattgccgcaatattattttttgatatgttgaaaggCggatgcaaatccgcacacaa; activated by Lrp; repressed by Nac. Weak evidence, PMID 2165479, 3017965, 7968922, 12123449, 23563322.
